MNXR181536: alcohol dehydrogenase [NAD(P)+]

Reaction: NADP(+) + (2E)-geraniol = decanal + NADPH
Not balanced or not checked.
Compounds:
- NADP(+) (MNXM5; chebi:58349), C21H25N7O17P3, charge -3, SMILES NC(=O)C1=CC=C[N+]([C@@H]2O[C@H](COP(=O)([O-])OP(=O)([O-])OC[C@H]3O[C@@H](N4C=NC5=C4N=CN=C5N)[C@H](OP(=O)([O-])[O-])[C@@H]3O)[C@@H](O)[C@H]2O)=C1
- (2E)-geraniol (MNXM740315; chebi:17447), C10H18O, charge 0, SMILES CC(C)=CCC/C(C)=C/CO
- decanal (MNXM7260; chebi:31457), C10H20O, charge 0, SMILES CCCCCCCCCC=O
- NADPH (MNXM738702; chebi:57783), C21H26N7O17P3, charge -4, SMILES NC(=O)C1=CN([C@@H]2O[C@H](COP(=O)([O-])OP(=O)([O-])OC[C@H]3O[C@@H](N4C=NC5=C4N=CN=C5N)[C@H](OP(=O)([O-])[O-])[C@@H]3O)[C@@H](O)[C@H]2O)C=CC1
EC numbers: 1.1.1.71 (alcohol dehydrogenase [NAD(P)(+)])

The same reaction in each source database:
- ModelSEED rxn36210 (alcohol dehydrogenase [NAD(P)+]; ALCOHOL-DEHYDROGENASE-NADP+-RXN.c.metaexp.CPD-8490_GERANIOL_NADP_NADPH; alcohol dehydrogenase [NAD(P)]; alcohol:NAD(P)+ oxidoreductase; aldehyde reductase (NADPH/NADH); retinal reductase): NADP + 3 H+ + Geraniol = NADPH + Decanal
